ssr1 (ZFIN:ZDB-GENE-030826-28)
Organism: Danio rerio
Type: Gene Ontology causal activity model

Annotated activities:
- ssr1 acts causally upstream of or within cellular response to estrogen stimulus [direct assay: PMID 18618001]